Cell differentiation - index
Organism: Homo sapiens. WikiPathways WP2029.
Classified as: osteoblast; neuron; astrocyte; neuronal stem cell; smooth muscle cell; monocyte; pluripotent stem cell; cardiac muscle cell; signaling pathway pertinent to development; glial cell; erythrocyte; granulocyte; T cell; chondrocyte; keratinocyte; cell of skeletal muscle

miRNAs regulation of differentiation of numerous cell types.

This diagram shows progressive commitment and subsequent differentiation of various lineages from pluripotent stem cells. Some examples of the influence by miRNAs on specific cell fates are shown. The pathway is based on Fig 2 from Ivey and Srivastava.


Proteins on this pathway have targeted assays available via the CPTAC Assay Portal.

Steps of the pathway:
- SRF inhibits (MIR133B, MIR133A2, MIR133A1); (MIR133B, MIR133A2, MIR133A1) inhibits SRF
- SRF inhibits MIR1-1
- (MIR302C, MIR302E, MIR302D, MIR302A, MIR302B) leads to (LEFTY2, LEFTY1)
- (LEFTY2, LEFTY1) leads to [TGF-beta]
- Pluripotent Stem Cell leads to Mesoderm Progenitor (promoted by (MIR133B, MIR133A2, MIR133A1), MIR1-1)
- Pluripotent Stem Cell leads to Ectoderm Progenitor (inhibited by (MIR302C, MIR302E, MIR302D, MIR302A, MIR302B), MIR1-1, (MIR133A2, MIR133A1, MIR133B))
- Pluripotent Stem Cell leads to Endoderm Progenitor (inhibited by MIR1-1, MIR109, (MIR133A2, MIR133A1, MIR133B), (MIR24-1 (MIR3074), MIR24-2); promoted by (MIR192, MIR122 (MIR3591)))
- Mesoderm Progenitor leads to Chondrocyte (inhibited by (MIR199A1, MIR199A2))
- Mesoderm Progenitor leads to Osteoblast (promoted by MIR296, MIR2861)
- Mesoderm Progenitor leads to Cardiac Muscle (inhibited by (MIR133B, MIR133A2, MIR133A1); promoted by MIR1-1)
- Mesoderm Progenitor leads to Skeletal Muscle (inhibited by (MIR133B, MIR133A2, MIR133A1), (MIR221, MIR222); promoted by (MIR1-1, MIR206, MIR214, MIR26A1, MIR26A2))
- Mesoderm Progenitor leads to Hematopoietic Progenitor
- Hematopoietic Progenitor leads to Myeloid Progenitor (inhibited by (MIR128-1, MIR181A1, MIR181A2), (MIR155, MIR24-1 (MIR3074), MIR17); promoted by MIR223)
- Hematopoietic Progenitor leads to Lymphoid Progenitor (promoted by (MIR181C, MIR181B1, MIR181B2, MIR181D, MIR181A2, MIR181A1), MIR223; inhibited by (MIR146B, MIR146A), (MIR128-1, MIR181A1, MIR181A2))
- Myeloid Progenitor leads to Granulocytes (inhibited by MIR223)
- Myeloid Progenitor leads to Monocytes (inhibited by (MIR106A, MIR20A, MIR17))
- Myeloid Progenitor leads to Red Blood Cells (inhibited by (MIR221, MIR150, MIR222, MIR155); promoted by MIR451A, (MIR16-2, MIR16-1))
- Lymphoid Progenitor leads to T-Cells (promoted by MIR150)
- Ectoderm Progenitor leads to Neural Crest Stem Cell
- Ectoderm Progenitor leads to Keratinocytes (promoted by MIR203 (MIR203A))
- Ectoderm Progenitor leads to Neural Stem Cell
- Neural Crest Stem Cell leads to Smooth Muscle (promoted by MIR145)
- Neural Stem Cell leads to Astrocytes
- Neural Stem Cell leads to Glial cells (promoted by MIR124-1, (MIR9-3, MIR9-2, MIR9-1))
- Neural Stem Cell leads to Neurons (promoted by MIR124-1, (MIR9-3, MIR9-2, MIR9-1))
- SRF RNA inhibits MIR1-1
- SRF RNA inhibits (MIR133B, MIR133A2, MIR133A1)
- MIR1-1 -- MYOD1 RNA
- MYOD1 RNA -- (MIR133B, MIR133A2, MIR133A1)
- (MEF2C RNA, MEF2B RNA, MEF2A RNA, MEF2D RNA) -- MIR1-1
- (MEF2C RNA, MEF2B RNA, MEF2A RNA, MEF2D RNA) -- (MIR133B, MIR133A2, MIR133A1)
- (TLX1, TLX3, TLX2) inhibits (MIR9-3, MIR9-2, MIR9-1); (MIR9-3, MIR9-2, MIR9-1) inhibits (TLX1, TLX3, TLX2)
- HDAC5 inhibits (MIR9-3, MIR9-2, MIR9-1)
- ? modifies STAT3 (inhibited by (MIR9-3, MIR9-2, MIR9-1), MIR124-1)

Gene products (60): MIR155, TLX1, MIR221, MIR150, STAT3, MIR181C, MIR223, MIR3074, MIR2861, MIR451A, MIR302C, TLX3, SRF, MIR133B, MIR146B, TLX2, HDAC5, MIR9-3, MIR128-1, MIR302E, LEFTY2, MIR199A1, MIR9-2, MIR1-1, MIR181A1, MIR199A2, MIR203A, LEFTY1, MIR222, MIR181B1, MIR192, MIR302D, MIR146A, MIR181B2, MIR106A, MIR296, MIR124-1, MIR20A, MIR3591, MIR17, MIR181D, MIR24-2, MIR9-1, MIR16-2, MIR16-1, MIR181A2, MIR302A, MIR302B, MEF2C, MEF2B, MEF2A, MEF2D, MYOD1, MIR133A2, MIR133A1, MIR145, MIR206, MIR214, MIR26A1, MIR26A2

Linked pathways: TGF-beta; miRs in Muscle Cell Differentiation; SRF and miRs in Smooth Muscle Differentiation and Proliferation
References:
- Ivey KN et al. (2010) MicroRNAs as regulators of differentiation and cell fate decisions. Cell Stem Cell. PMID 20621048